Organism: Pectobacterium carotovorum subsp. carotovorum (strain PC1)

Member: Pimeloyl-[acyl-carrier protein] methyl ester esterase, gene bioH (PC1_3924), UniProt C6DGH6, EC 3.1.1.85
  6-carboxyhexanoyl-[ACP] methyl ester + H2O = 6-carboxyhexanoyl-[ACP] + methanol + H(+) [RHEA:42700]
  Location: Cytoplasm
  Evidence for the pathway: by sequence model

Pathway: biotin biosynthesis (cofactor biosynthesis) in Pectobacterium carotovorum subsp. carotovorum (strain PC1).
